Curated chemical-gene interactions, Comparative Toxicogenomics Database
Organism: Homo sapiens

The compound results in decreased activity of protein:
- CYP17A1 (PMID 11118046)

The compound results in decreased expression of protein:
- KLK3 (PMID 11118046)

Interactions in context:
- the compound binds to and results in decreased activity of AR protein (PMID 11118046)
- the compound inhibits the reaction [Dihydrotestosterone results in increased activity of AR protein] (PMID 11118046)
- the compound inhibits the reaction [Metribolone binds to AR protein] (PMID 11118046)

Effects on cell and tissue processes:
- the compound results in decreased androgen biosynthetic process, in Prostate, Cell Line, Tumor (PMID 11118046)
- [the compound results in decreased androgen biosynthetic process] which results in decreased chemical synthesis of Dihydrotestosterone, in Prostate, Cell Line, Tumor (PMID 11118046)
- the compound inhibits the reaction [Dihydrotestosterone results in increased positive regulation of cell population proliferation], in Prostate, Cell Line, Tumor (PMID 11118046)
- the compound inhibits the reaction [Testosterone results in increased positive regulation of cell population proliferation], in Prostate, Cell Line, Tumor (PMID 11118046)
- the compound results in decreased positive regulation of testosterone secretion, in Serum (PMID 11118046)

Compound: 17-(5'-isoxazolyl)androsta-4,16-dien-3-one (MeSH C410803)
